Gene expression profiles of the NF-kB signaling pathway in breast cancer
Identification of key pathways and genes shared between Crohn's disease and breast cancer using bioinformatics analysis. Jiang Zhou, et al. Oncol Lett. 2020 Oct;20(4):119. PMC7448569, F4

Gene expression profiles of the NF-kB signaling pathway in breast cancer. The red and green colors mark the log2 (fold-change) of the corresponding genes. IL1B, interleukin 1 β; IL8, interleukin 8; COX2 (PTGS2), prostaglandin-endoperoxide synthase 2; MIP-2, macrophage inflammatory protein 2.

Text mining of the figure suggests these Homo sapiens genes: PARP1, LAT, ATM, BLNK, DAO, ELL, BCR, SYK, BTK, TRADD, TRAF2, TRAF6, MT-CO2, LBP, CD14, TIRAP, CNTF, NGF, CD40, LTA, LTB, TRAF3, RELB, TOE1
